# C1a-C3a:*-*:C5a-C3b; C5a-C3b:O5a-*:C1a+C1b-C3a+C1b
KEGG reaction class RC00504 (atom-type changes at the reaction centre, the different atoms and the matched atoms)

Substrate-product pairs:
  Acetoacetate / 3-Butynoate

Reactions:
  Acetoacetate <=> 3-Butynoate + H2O (R01367)
